Relations of Homo sapiens IL25 in Comparative Toxicogenomics Database, through Pathway Commons

IL25 is affected by benzo[a]pyrene [PMID 27901495]; lipopolysaccharide; titanium dioxide [PMID 19695317]; triclosan [PMID 20507366, 30510588].